Organism: Bartonella bacilliformis

Sub-pathway: isocitrate from oxaloacetate
Step 1 of 2: Citrate synthase, gene gltA, UniProt P51031, EC 2.3.3.16
  oxaloacetate + acetyl-CoA + H2O = citrate + CoA + H(+) [RHEA:16845]

Pathway: tricarboxylic acid cycle (carbohydrate metabolism) in Bartonella bacilliformis.
